Ergic2: innate immunity interactions
Curated in InnateDB. Organism: Mus musculus.

- Stat4 interacts with Ergic2 (transcriptional regulation; Ergic2 dna). chromatin immunoprecipitation array, CD4-positive helper T cell, PMID 19710469